asoxime chloride
Macaca mulatta, Comparative Toxicogenomics Database, MeSH C022870

Interactions in context:
- asoxime chloride inhibits the reaction [cyclohexyl methylphosphonofluoridate results in decreased activity of ACHE protein] (PMID 18555982)
- asoxime chloride inhibits the reaction [Paraoxon results in decreased activity of ACHE protein] (PMID 19428926, 20156534, 20971170)
- asoxime chloride inhibits the reaction [Sarin results in decreased activity of ACHE protein] (PMID 19428926, 20096273, 20156534)
- asoxime chloride inhibits the reaction [S-(N,N-diethylaminoethyl) isobutyl methylphosphothiolate results in decreased activity of ACHE protein] (PMID 18555982, 20096273)
- asoxime chloride inhibits the reaction [Soman results in decreased activity of ACHE protein] (PMID 18555982)
- asoxime chloride inhibits the reaction [VX-agent results in decreased activity of ACHE protein] (PMID 20096273)
